Organism: Homo sapiens
Type: enzyme
EC: 2.7.11.22, 2.7.11.23
General function: Involved in protein kinase activity
Specific function: May be a controller of the mitotic cell cycle. Involved in the blood cell development
Domains: Pkinase (PF00069)

## Associated metabolites
Adenosine triphosphate; ADP

## Gene Ontology
Function: purine nucleoside binding; catalytic activity; protein serine/threonine kinase activity; protein kinase activity; transferase activity; transferase activity, transferring phosphorus-containing groups; binding; kinase activity; nucleoside binding; adenyl nucleotide binding; adenyl ribonucleotide binding; atp binding
Process: phosphate metabolic process; cellular metabolic process; phosphorus metabolic process; protein amino acid phosphorylation; phosphorylation; metabolic process

## References
PMID 19608861, PMID 18669648, PMID 19690332, PMID 18691976, PMID 19369195, PMID 15302935, PMID 17081983, PMID 19413330, PMID 17525332, PMID 16964243, PMID 11347906, PMID 18220336, PMID 12853948, PMID 15144186, PMID 17344846, PMID 11162436, PMID 1731328

Protein: Cell division protein kinase 13 (gene CDK13, UniProt Q14004, HMDBP01268, locus 7p13); also called CDC2-related protein kinase 5, Cell division cycle 2-like protein kinase 5, Cholinesterase-related cell division controller